MNXR183155: reaction in the MetaNetX namespace

Reaction: acetyl-CoA (MNXM1104266) + 7 malonyl-CoA (MNXM1106093) + ACP (MNXM740696) = 7 CO2 (MNXM13) + 3,5,7,9,11,13,15-Heptaoxo-hexadecanoyl-[acp] (MNXM26921) + 7 CoA (MNXM727276)
Not balanced or not checked.

The same reaction in each source database:
- ModelSEED rxn39739: Acetyl-CoA + 7 Malonyl-CoA + ACP = 7 CoA + 7 CO2 + 3,5,7,9,11,13,15-Heptaoxo-hexadecanoyl-[acp]
